A drug

## Properties
- Formula: NO3. K
- Exact mass: 100.9515
- Mol weight: 101.10

## Efficacy
- Protectant (teeth)

This drug is Potassium nitrate (JAN/USP).
KEGG drug D02051
Also called: Sensodyne (TN)

## Classification
- Risk category of Japanese OTC drugs > Third-class OTC drugs > Inorganic and organic chemicals > Potassium nitrate

## Comment
- Same as: C13557

## Cross-references
- CAS: 7757-79-1
- PubChem: 7849113
- LigandBox: D02051
- NIKKAJI: J3.754K
